OR2T6 (Homo sapiens): relations recorded in Comparative Toxicogenomics Database

OR2T6 is affected by Resveratrol [PMID 23557933]; benzo[a]pyrene [PMID 27901495]; bisphenol A [PMID 31601247].